Biosynthesis of unsaturated fatty acids (pathway)

ModelSEED model template for fungi. Each reaction is followed by the functional roles that bring it into a model.

H+ + Malonyl-CoA + Palmitoyl-CoA <=> CoA + CO2 + 3-Oxostearoyl-CoA (rxn07572; conditional)
NADPH + H+ + 3-Oxostearoyl-CoA <=> NADP + 3-Hydroxystearoyl-CoA (rxn07573; gapfilling)
3-Hydroxystearoyl-CoA <=> H2O + (2E)-Octadecenoyl-CoA (rxn07574; conditional)
NADPH + H+ + (2E)-Octadecenoyl-CoA <=> NADP + strcoa (rxn07575; conditional)
H2O + strcoa <=> CoA + H+ + ocdca (rxn08444; conditional)
(6Z,9Z,12Z,15Z,18Z,21Z)-3-Hydroxytetracosahexa-6,9,12,15,18,21- enoyl-CoA <=> H2O + (2E,6Z,9Z,12Z,15Z,18Z,21Z)-Tetracosahepta-2,6,9,12,15,18,21-enoyl- CoA (rxn07725; conditional)
FAD + (6Z,9Z,12Z,15Z,18Z,21Z)-Tetracosahexaenoyl-CoA <=> FADH2 + (2E,6Z,9Z,12Z,15Z,18Z,21Z)-Tetracosahepta-2,6,9,12,15,18,21-enoyl- CoA (rxn07724; conditional)
NAD + (6Z,9Z,12Z,15Z,18Z,21Z)-3-Hydroxytetracosahexa-6,9,12,15,18,21- enoyl-CoA <=> NADH + H+ + (6Z,9Z,12Z,15Z,18Z,21Z)-3-Oxotetracosahexa-6,9,12,15,18,21-enoyl-CoA (rxn07726; conditional)
  requires: long-chain-3-hydroxyacyl-CoA dehydrogenase (EC 1.1.1.211)
Acetyl-CoA + (4Z,7Z,10Z,13Z,16Z,19Z)-Docosahexaenoyl-CoA <=> CoA + (6Z,9Z,12Z,15Z,18Z,21Z)-3-Oxotetracosahexa-6,9,12,15,18,21-enoyl-CoA (rxn07727; conditional)
(6Z,9Z,12Z,15Z,18Z)-3-Hydroxytetracosapenta-6,9,12,15,18-enoyl-CoA <=> H2O + (2E,6Z,9Z,12Z,15Z,18Z)-Tetracosahexa-2,6,9,12,15,18-enoyl-CoA (rxn07741; conditional)
FAD + (6Z,9Z,12Z,15Z,18Z)-Tetracosapentaenoyl-CoA <=> FADH2 + (2E,6Z,9Z,12Z,15Z,18Z)-Tetracosahexa-2,6,9,12,15,18-enoyl-CoA (rxn07740; conditional)
NAD + (6Z,9Z,12Z,15Z,18Z)-3-Hydroxytetracosapenta-6,9,12,15,18-enoyl-CoA <=> NADH + H+ + (6Z,9Z,12Z,15Z,18Z)-3-Oxotetracosapenta-6,9,12,15,18-enoyl-CoA (rxn07742; conditional)
  requires: long-chain-3-hydroxyacyl-CoA dehydrogenase (EC 1.1.1.211)
Acetyl-CoA + (4Z,7Z,10Z,13Z,16Z)-Docosapentaenoyl-CoA <=> CoA + (6Z,9Z,12Z,15Z,18Z)-3-Oxotetracosapenta-6,9,12,15,18-enoyl-CoA (rxn07743; conditional)
H2O + Icosanoyl-CoA <=> CoA + H+ + Arachidic acid (rxn11710; conditional)
H2O + Oleoyl-CoA <=> CoA + H+ + Oleate (rxn11711; conditional)
H2O + Linoleoyl-CoA <=> CoA + H+ + Linoleate (rxn11712; conditional)
H2O + alpha-Linolenoyl-CoA <=> CoA + H+ + Linolenate (rxn11713; conditional)
H2O + (5Z,8Z,11Z,14Z,17Z)-Icosapentaenoyl-CoA <=> CoA + H+ + Eicosapentaenoic acid (rxn11714; conditional)
H2O + (4Z,7Z,10Z,13Z,16Z,19Z)-Docosahexaenoyl-CoA <=> CoA + H+ + Docosahexaenoic acid (rxn11715; conditional)
H2O + gamma-Linolenoyl-CoA <=> CoA + H+ + Gamolenic acid (rxn11716; conditional)
H2O + 8,11,14-Icosatrienoyl-CoA <=> CoA + H+ + 8,11,14-Icosatrienoate (rxn11717; conditional)
H2O + Arachidonyl-CoA <=> CoA + H+ + Arachidonate (rxn11718; conditional)
H2O + Behenoyl-CoA <=> CoA + H+ + Docosanoate (rxn11719; conditional)
H2O + Lignoceroyl-CoA <=> CoA + H+ + tetracosanoate (rxn11720; conditional)
H2O + Icosenoyl-CoA <=> CoA + H+ + Icosenoic acid (rxn11721; conditional)
H2O + Docosenoyl-CoA <=> CoA + H+ + Erucic acid (rxn11722; conditional)
H2O + Nervonoyl-CoA <=> CoA + H+ + Nervonic acid (rxn11723; conditional)
H2O + (7Z,10Z,13Z,16Z,19Z)-Docosapentaenoyl-CoA <=> CoA + H+ + Docosapentaenoic acid (rxn11724; conditional)
H2O + (11Z,14Z)-Icosadienoyl-CoA <=> CoA + H+ + Icosadienoic acid (rxn11725; conditional)
H2O + (7Z,10Z,13Z,16Z)-Docosatetraenoyl-CoA <=> CoA + H+ + Adrenic acid (rxn11726; conditional)
H2O + (11Z,14Z,17Z)-Icosatrienoyl-CoA <=> CoA + H+ + ETA (rxn11727; conditional)
H2O + (13Z,16Z)-Docosadi-13,16-enoyl-CoA <=> CoA + H+ + 13,16-Docosadienoic acid (rxn11801; conditional)